A biosynthetic gene cluster
Organism: Streptomyces lividans 1326 (NCBI taxon 1200984)
Biosynthetic class: PKS, Type I (ketide length 14)
Locus: NZ_CM001889.1, positions 1080808-1113162. Evidence linking the locus to the compound: Knock-out studies; Gene expression correlated with compound production
Annotation: completeness complete, quality questionable.

The actual structures of these products are still subject to further investigation and will be discussed in detail in a future publication. 

Genes, in cluster order
- SLI_RS05010 (WP_016325493.1; 137 aa, + strand): arsenate reductase ArsC. EC 1.20.4.4
- trxB (SLI_RS05015, WP_016325494.1; 330 aa, + strand): thioredoxin-disulfide reductase. predicted role: biosynthetic, additional; domains Pyr_redox_2; EC 1.8.1.9
- SLI_RS05020 (WP_016325495.1; 140 aa, - strand): cobalamin B12-binding domain-containing protein
- SLI_RS05025 (WP_016325496.1; 531 aa, - strand): methylmalonyl-CoA mutase family protein
- SLI_RS05030 (WP_016325497.1; 91 aa, - strand): DUF5988 family protein
- SLI_RS05035 (WP_042799404.1; 117 aa, - strand): metalloregulator ArsR/SmtB family transcription factor. predicted role: regulatory
- SLI_RS05040 (WP_042799405.1; 259 aa, + strand): SDR family NAD(P)-dependent oxidoreductase. predicted role: biosynthetic, additional; domain order PKS_KR
- SLI_RS05045 (WP_016325500.1; 493 aa, - strand): NAD(P)-binding domain-containing protein. predicted role: biosynthetic, additional; domains Pyr_redox_2
- SLI_RS41050 (WP_016325501.1; 53 aa, - strand): hypothetical protein
- SLI_RS05050 (WP_042799407.1; 2358 aa, + strand): type I polyketide synthase. predicted role: biosynthetic; domain order PKS_KS(Hybrid-KS) - PKS_AT - PKS_DH - PKS_ER - PKS_KR - PKS_PP - PKS_PP
- SLI_RS05055 (WP_007445820.1; 346 aa, + strand): ketoacyl-ACP synthase III family protein. predicted role: biosynthetic; domains ksIII
- SLI_RS05060 (WP_016325503.1; 223 aa, + strand): VTT domain-containing protein. predicted role: other
- aepY (SLI_RS05065, WP_016325504.1; 367 aa, + strand): phosphonopyruvate decarboxylase. predicted role: biosynthetic, additional; domains TPP_enzyme_N, TPP_enzyme_C; EC 4.1.1.82
- SLI_RS05070 (WP_016325505.1; 133 aa, - strand): metalloregulator ArsR/SmtB family transcription factor. predicted role: regulatory
- SLI_RS05075 (WP_016325506.1; 521 aa, - strand): MFS transporter. predicted role: transport
- SLI_RS05080 (WP_042799411.1; 240 aa, + strand): CTP synthase
- SLI_RS05085 (WP_016325508.1; 840 aa, + strand): molybdopterin-dependent oxidoreductase. predicted role: biosynthetic, additional
- aroA (SLI_RS05090, WP_016325509.1; 440 aa, + strand): 3-phosphoshikimate 1-carboxyvinyltransferase. EC 2.5.1.19
- gpmI (SLI_RS05095, WP_016325510.1; 511 aa, + strand): 2,3-bisphosphoglycerate-independent phosphoglycerate mutase. EC 5.4.2.12
- SLI_RS05100 (WP_016325511.1; 119 aa, + strand): hypothetical protein
- SLI_RS05105 (WP_016325512.1; 290 aa, + strand): phosphate ABC transporter substrate-binding protein
- pstC (SLI_RS05110, WP_016325513.1; 603 aa, + strand): phosphate ABC transporter permease subunit PstC. predicted role: transport
- SLI_RS05115 (WP_042799412.1; 229 aa, + strand): ATP-binding cassette domain-containing protein. predicted role: transport
- SLI_RS05120 (WP_042799413.1; 113 aa, - strand): metalloregulator ArsR/SmtB family transcription factor. predicted role: regulatory
- SLI_RS05125 (WP_007445854.1; 119 aa, - strand): metalloregulator ArsR/SmtB family transcription factor. predicted role: regulatory

References: PMID 23709624, PMID 27289100, doi:10.1021/jacs.3c04978

This cluster makes Bisenarsan (MIBiG BGC0001283).

Compounds
- Bisenarsan: C15H28AsO3, 331.1248 Da; moieties Arsenic-Carbon bond; SMILES C/C(C(OCC[As](O)(O)=O)=O)=C/C(C)CC(C)CCC; bioactivity: other; structure evidence: NMR [doi:10.1021/jacs.3c04978]